# PPME1
Organism: Homo sapiens
Identifier: Q9Y570
Protein name: Protein phosphatase methylesterase 1

Regulation collected from pathway and interaction resources:
PPP2CA (Serine/threonine-protein phosphatase 2A catalytic subunit alpha isoform) acts on PPME1 [HINT, SIGNOR; PMID 18394995, 18782753, 19156129, 24841198, 27880917, 28330616, 33961781, 35271311, 35924897]
CAMK1 (Calcium/calmodulin-dependent protein kinase type 1) activates (majority of sources) or inhibits PPME1 [PhosphoSite, SIGNOR, iPTMnet; PMID 24841198]
PPP2CA+PPP2R1A+PPP2R2A complex activates PPME1 [SIGNOR; PMID 24841198]
Signalling regulators without a cited paper, each acts on PPME1: CHEK1 [HPRD, PhosphoSite, iPTMnet, phosphoELM]
EPAS1 (Endothelial PAS domain-containing protein 1) regulates transcription of PPME1 [PAZAR; PMID 20061373]
FOXP3 (Forkhead box protein P3) regulates transcription of PPME1 [HTRIdb; PMID 20554955]
Dephosphorylation at Ser15 by PPP2R1A [SIGNOR; PMID 24841198]; PPP2R2A [SIGNOR; PMID 24841198]; PPP2CA [SIGNOR; PMID 24841198]
Phosphorylation at Ser15 by CAMK1 [PhosphoSite, SIGNOR; PMID 24841198]; PPP2CA [SIGNOR; PMID 24841198]; CHEK1 [HPRD, PhosphoSite, phosphoELM]

Intercellular roles and location: intracellular, receptor